Coenzyme A biosynthesis in Escherichia coli O9:H4 (strain HS)

Class: Cofactor biosynthesis

Sub-pathway: CoA from (R)-pantothenate
Step 1 of 5: Pantothenate kinase, gene coaA (EcHS_A4208), UniProt A8A778, EC 2.7.1.33
  (R)-pantothenate + ATP = (R)-4'-phosphopantothenate + ADP + H(+) [RHEA:16373]
  Location: Cytoplasm
  Evidence for the pathway: by sequence model
Step 4 of 5: Phosphopantetheine adenylyltransferase, gene coaD (EcHS_A3843), UniProt A8A696, EC 2.7.7.3
  (R)-4'-phosphopantetheine + ATP + H(+) = 3'-dephospho-CoA + diphosphate [RHEA:19801]
  Cofactors: Mg(2+)
  Location: Cytoplasm
  Function: Reversibly transfers an adenylyl group from ATP to 4'-phosphopantetheine, yielding dephospho-CoA (dPCoA) and pyrophosphate.
  Evidence for the pathway: by sequence model
